Bcl9 (MGI:MGI:1924828)
Organism: Mus musculus
Type: Gene Ontology causal activity model

Annotated activities:
- Bcl9 has beta-catenin binding; input Ctnnb1 [physical interaction: PMID 15574752]
- Bcl9 acts causally upstream of or within positive regulation of transcription by RNA polymerase II (input Axin2) [genetic interaction: PMID 19699733]
- Bcl9 acts causally upstream of or within somatic stem cell population maintenance (occurs in intestine epithelium; acts on population of somatic stem cell) [genetic interaction: PMID 20682801]
- Bcl9 acts causally upstream of or within myotube differentiation involved in skeletal muscle regeneration (occurs in skeletal muscle tissue; results in acquisition of features of cell of skeletal muscle) [genetic interaction: PMID 19699733]
- Bcl9 acts causally upstream of or within positive regulation of transcription by RNA polymerase II [genetic interaction: PMID 15574752]
- Bcl9 acts causally upstream of or within skeletal muscle cell differentiation (results in acquisition of features of skeletal muscle myoblast) [genetic interaction: PMID 19699733]
- Bcl9 acts causally upstream of or within canonical Wnt signaling pathway (occurs in skeletal muscle myoblast) [genetic interaction: PMID 19699733]
Other statements:
- Bcl9 (located in Golgi apparatus (part of spermatid)) [direct assay: PMID 20691678]
- Bcl9 (located in Golgi apparatus) [sequence orthology: PMID 22792322]
- Bcl9 (located in cis-Golgi network) [direct assay: PMID 24239381]
- Bcl9 (located in cytoplasm (part of myotube)) [direct assay: PMID 19699733]
- Bcl9 (located in cytoplasm (part of skeletal muscle satellite cell)) [direct assay: PMID 19699733]
- Bcl9 (located in cytoplasm) [direct assay: PMID 15574752]
- Bcl9 (located in nucleus (part of skeletal muscle myoblast)) [direct assay: PMID 19699733]
- Bcl9 (located in nucleus) [direct assay: PMID 15574752]